Automatic matches of the figure's words to Homo sapiens gene names (unchecked): ATG12, ATG7, ATG10, ATG14, WDR45, ATG3, ULK1, ATG5, ATG13, NPC1, LAMP1, SPG11, EPG5, SNX14

Caption: Macroautophagy: an overview of the molecular pathway and mutations associated with congenital disorders of autophagy. Macroautophagy is a step-wise process resulting in the formation of double-membrane-bound autophagic vesicles that engulf their cargo before fusing with lysosomes. The principle stages of macroautophagy include: (I) initiation; (II) nucleation of an isolation membrane (also called phagophore); (III) elongation of evolving autophagic vesicles; (IV) engulfment of cargo and closure of the autophagosomal membrane; (V) autophagosome maturation; (VI) fusion with late endosomes or lysosomes; and finally (VII) degradation of cargo through lysosomal hydrolases. The last step yields basic metabolites that are then recycled. Mutations in congenital disorders of autophagy and single gene disorders associated with deficits in the regulation of autophagy impair different stages of the pathway. Through interfering with the beclin 1 complex, hereditary spastic paraplegia-associated recessive mutations in ZFYVE26 (SPG15) impair early stages such as the formation of the isolation membrane. Mutations in TECPR2 (SPG49) were recently shown to be critically involved in maintaining endoplasmic reticulum exit sites that may serve as scaffolds for the formation of early autophagosome intermediates. X-linked WDR45 mutations cause beta-propeller protein-associated neurodegeneration (BPAN) and have been found to potentially interfere with the elongation of nascent autophagic vesicles. Autosomal-recessive EPG5 mutations in Vici syndrome as well as SNX14 mutations in SNX14-associated autosomal-recessive cerebellar ataxia and intellectual disability syndrome impact the late stages of the autophagy pathway through impairing autophagosome-lysosome fusion. Mutations in SPG11 (SPG11) lead to a defect in autophagic lysosome reformation. Autophagy-associated diseases also affect different stages of autophagy regulation. An example for mTOR-associated neurodevelopmental diseases, loss-of-function mutations in TSC1 or TSC2 in tuberous sclerosis complex lead to constitutive activation of mTORC1 and thus block autophagic flux at multiple stages. Locating the defect to the late stages of the pathway, lysosomal storage diseases impact lysosomal metabolism and thus block upstream steps in the autophagy pathway. Impaired crosstalk between the lysosomal pathway and autophagosome biogenesis might also impact the coordinated regulation of both compartments. AR-CAID = autosomal-recessive cerebellar ataxia and intellectual disability syndrome; LSD = lysosomal storage disease; TSC = tuberous sclerosis complex.
Paper: Congenital disorders of autophagy: an emerging novel class of inborn errors of neuro-metabolism. Darius Ebrahimi-Fakhari, et al. Brain. 2016 Feb;139(2):317-337. PMC5841365, F2
Pathway figure: Macroautophagy: an overview of the molecular pathway and mutations associated with congenital disorders of autophagy
